One subsystem of iAM_Pf480, a genome-scale metabolic model of Plasmodium falciparum 3D7: 2 reactions and 4 genes.
The model file names no subsystems; reactions are grouped by the subsystem or pathway that their identifiers have in BiGG, VMH, KEGG or MetaCyc, so a group may be only a fragment of its pathway.

reaction | equation | compartment | EC | gene rule | PMID
Acetyl-CoA carboxylase | Acetyl-CoA + ATP + Bicarbonate → ADP + H+ + Malonyl CoA + Phosphate | cytosol | 6.4.1.2 | (HCS2 or ACC) and HCS1 | -
Acetyl-CoA C-acetyltransferase | 2 Acetyl-CoA ⇌ Acetoacetyl-CoA + CoA | cytosol | 2.3.1.9 | PF3D7_1450900 | -

Subsystem: Membrane Lipid Metabolism